5-hydroxytryptamine 2B receptor (gene 5htr2b, UniProt Q8MI09, BMDBP02215)

Organism: Bos taurus
Type: enzyme
General function: Involved in receptor activity

Associated metabolites:
Serotonin